Category: P2Y receptors
Organism: Homo sapiens
Source: scConnect, family

Members (8):
P2RY1, P2RY11, P2RY12, P2RY13, P2RY14, P2RY2, P2RY4, P2RY6